Ectodermin-SMAD4 complex

Organism: Homo sapiens

Subunits
Mothers against decapentaplegic homolog 4 (SMAD4, UniProt Q13485). In muscle physiology, plays a central role in the balance between atrophy and hypertrophy. When recruited by MSTN, promotes atrophy response via phosphorylated SMAD2/4. MSTN decrease causes SMAD4 release and subsequent recruitment by the BMP pathway to promote hypertrophy via phosphorylated SMAD1/5/8. Acts synergistically with SMAD1 and YY1 in bone morphogenetic protein (BMP)-mediated cardiac-specific gene expression. Binds to SMAD binding elements (SBEs) (5'-GTCT/AGAC-3') within BMP response element (BMPRE) of cardiac activating regions (By similarity). Common SMAD (co-SMAD) is the coactivator and mediator of signal transduction by TGF-beta (transforming growth factor). Component of the heterotrimeric SMAD2/SMAD3-SMAD4 complex that forms in the nucleus and is required for the TGF-mediated signaling. Promotes binding of the SMAD2/SMAD4/FAST-1 complex to DNA and provides an activation function required for SMAD1 or SMAD2 to stimulate transcription. Component of the multimeric SMAD3/SMAD4/JUN/FOS complex which forms at the AP1 promoter site; required for synergistic transcriptional activity in response to TGF-beta. May act as a tumor suppressor. Positively regulates PDPK1 kinase activity by stimulating its dissociation from the 14-3-3 protein YWHAQ which acts as a negative regulator.
E3 ubiquitin-protein ligase TRIM33 (TRIM33, UniProt Q9UPN9), EC 6.3.2.-. Acts as an E3 ubiquitin-protein ligase. Promotes SMAD4 ubiquitination, nuclear exclusion and degradation via the ubiquitin proteasome pathway. According to PubMed:16751102, does not promote a decrease in the level of endogenous SMAD4. May act as a transcriptional repressor. Inhibits the transcriptional response to TGF-beta/BMP signaling cascade. Plays a role in the control of cell proliferation. Its association with SMAD2 and SMAD3 stimulates erythroid differentiation of hematopoietic stem/progenitor. Monoubiquitinates SMAD4 and acts as an inhibitor of SMAD4-dependent TGF-beta/BMP signaling cascade (Monoubiquitination of SMAD4 hampers its ability to form a stable complex with activated SMAD2/3 resulting in inhibition of TGF- beta/BMP signaling cascade)